Ortholog: testis-specific gene 13 protein
KEGG ortholog K25697
Symbol: TSGA13

[Functional classification]
- KEGG Orthology (KO) > Brite Hierarchies > Protein families: signaling and cellular processes > Cilium and associated proteins
- Cilium and associated proteins > Motile cilia and associated proteins > Sperm associated proteins

[Genes in model organisms]
- Homo sapiens (human): TSGA13
- Mus musculus (house mouse): Tsga13
- Rattus norvegicus (rat): Tsga13

[References]
- Zhao H et al. Histochemical analysis of testis specific gene 13 in human normal and malignant tissues. Cell Tissue Res 362:653-63 (2015) doi:10.1007/s00441-015-2227-3
